N(6)-D-ribulosyl-L-lysyl-[protein] (cpd42241) in ModelSEED biochemistry

Formed in:
- H2O + N(6)-(5-O-phospho-D-ribulosyl)-L-lysyl-[protein] <=> Phosphate + N(6)-D-ribulosyl-L-lysyl-[protein] (rxn49156)
Consumed in:
- ATP + N(6)-D-ribulosyl-L-lysyl-[protein] <=> ADP + H+ + N(6)-(3-O-phospho-D-ribulosyl)-L-lysyl-[protein] (rxn52621)